# RPS29
Organism: Homo sapiens
Identifier: P62273
Protein name: Small ribosomal subunit protein uS14

Regulation collected from pathway and interaction resources:
Signalling regulators without a cited paper, each activates RPS29: EIF1, EIF1AX, EIF2S2, EIF5, EIF5B, EIF6, RPS6KB1 [Wang]
Binding partners, no direction known: RPS10 [HINT, Wang; PMID 23636399, 25901680, 25957688, 26155016, 27665925, 28723557, 28732596, 29143818, 29401259, 29875412, 31080011, 31160784, 32268098, 32680882, 32687489, 32744497, 32883864, 32908316, 32995777, 33009412, 33208940, 33289941, 33908345, 35489072, 35732735, 36259929, 36951107, 37020024, 37733586, 37802027, 37992713, 38227611, 38287194, 38641729]; RPS11 [HINT, Wang; PMID 20951136, 35271311]; RPS15 [HINT, Wang; PMID 26155016, 28732596, 29875412, 31160784, 32680882, 33009412, 33208940, 33289941, 33908345, 35489072, 36259929, 37020024, 37802027, 38227611, 38641729]; RPS16 [HINT, Wang; PMID 29401259, 31080011, 32268098, 33009412, 33908345]; RPS20 [HINT, Wang; PMID 23636399, 25901680, 25957688, 26155016, 27665925, 28723557, 28732596, 29143818, 29401259, 29875412, 31080011, 31160784, 32268098, 32680882, 32687489, 32744497, 32883864, 32908316, 32995777, 33009412, 33208940, 33289941, 33908345, 35489072, 35732735, 36259929, 36951107, 37020024, 37733586, 37802027, 37992713, 38227611, 38287194, 38641729]; RPS27A [HINT, Wang; PMID 29401259]; RPS3 [HINT, Wang; PMID 23636399, 25901680, 25957688, 26155016, 27665925, 28723557, 28732596, 29143818, 29401259, 29875412, 31080011, 31160784, 32268098, 32680882, 32687489, 32744497, 32883864, 32908316, 32995777, 33009412, 33208940, 33289941, 33908345, 35489072, 35732735, 36259929, 36951107, 37020024, 37733586, 37802027, 37992713, 38227611, 38287194, 38641729]

Intercellular roles and location: ecm, intracellular